Modes of HH-GLI signaling pathway activation in cancer
The Hedgehog Signaling Networks in Lung Cancer: The Mechanisms and Roles in Tumor Progression and Implications for Cancer Therapy. Yoshinori Abe, et al. Biomed Res Int. 2016;2016:7969286. PMC5220431, F3

Modes of HH-GLI signaling pathway activation in cancer. (a) HH ligands constitutively activate the HH pathway in HH ligand-producing cancer cells by autocrine signaling. Cancer cells produce HH ligand, and secreted HH ligands activate the HH signaling pathway in these cancer cells. (b) Cancer cell-mediated production of HH ligands also activates the HH pathway in stroma cells (e.g., CAFs) to maintain cancer cells by paracrine signaling. (c) GLI family transcription factors are activated in a SMO-independent manner, called the noncanonical pathway. (d) SMO can also activate other signaling molecules in cancer cells.
